Models used in this work
Probing efficient microbial CO2
 utilisation through metabolic and process modelling. Philip J. Gorter de Vries, et al. Microb Biotechnol. 2024 Feb;17(2). PMC10880515, F1

Overview of the models used in this work. Starting with a choice of reactor (A), mass transfer for both the gas substrate uptake rates (B) and the volatile product recovery are modelled (C). For a chosen production organism (D), a model based on general microbial growth, overall stoichiometry and reaction thermodynamics is built (E), complemented with a more detailed stoichiometric pathway analysis (F). These models are used to run a process simulation (G) of which the learnings (H) are used to reevaluate the initial choices

Text mining of the figure suggests these Homo sapiens genes: FBN1, GAST, GALNS, PAGR1, MGAM, NUP214, CABIN1
